Relations of Homo sapiens RPS6KA4 in PhosphoSitePlus, through Pathway Commons

RPS6KA4 controls phosphorylation of ATXN1 [PMID 12741986, 12757707, 15757972, 15824120, 17540008, 20037628 and 18 more]; CREB1 [PMID 1545823, 7798217, 7876182, 8552098, 8688081, 8887554 and 121 more]; H3C1 [PMID 11441012, 12082625, 12686604, 15010460, 15681610, 15684425 and 37 more]; H3C10 [PMID 11441012, 12082625, 12686604, 15010460, 15681610, 15684425 and 37 more]; H3C11 [PMID 11441012, 12082625, 12686604, 15010460, 15681610, 15684425 and 37 more]; H3C12 [PMID 11441012, 12082625, 12686604, 15010460, 15681610, 15684425 and 37 more]; H3C2 [PMID 11441012, 12082625, 12686604, 15010460, 15681610, 15684425 and 37 more]; H3C3 [PMID 11441012, 12082625, 12686604, 15010460, 15681610, 15684425 and 37 more]; H3C4 [PMID 11441012, 12082625, 12686604, 15010460, 15681610, 15684425 and 37 more]; H3C6 [PMID 11441012, 12082625, 12686604, 15010460, 15681610, 15684425 and 37 more]; H3C7 [PMID 11441012, 12082625, 12686604, 15010460, 15681610, 15684425 and 37 more]; H3C8 [PMID 11441012, 12082625, 12686604, 15010460, 15681610, 15684425 and 37 more]; RELA [PMID 9660950, 11027313, 11931769, 12230568, 12628924, 15516339 and 51 more].
RPS6KA4 has its phosphorylation controlled by CSNK2A1 [PMID 19933278]; MAPK14 [PMID 10806207, 17429437, 17495961, 19933278, 27251275].
RPS6KA4 has its state changed by MAPK14 [PMID 9687510, 9792677, 9873047, 10806207, 17429437, 17495961 and 2 more].